D-glycero-D-manno-heptose 7-phosphate biosynthesis in Granulibacter bethesdensis (strain ATCC BAA-1260 / CGDNIH1)

Class: Carbohydrate biosynthesis

Sub-pathway: D-glycero-alpha-D-manno-heptose 7-phosphate and D-glycero-beta-D-manno-heptose 7-phosphate from sedoheptulose 7-phosphate
Step 1 of 1: Phosphoheptose isomerase, gene gmhA (GbCGDNIH1_1536), UniProt Q0BRW8, EC 5.3.1.28
  2 D-sedoheptulose 7-phosphate = D-glycero-alpha-D-manno-heptose 7-phosphate + D-glycero-beta-D-manno-heptose 7-phosphate [RHEA:27489]
  Cofactors: Zn(2+)
  Location: Cytoplasm
  Evidence for the pathway: by sequence model
